MetaCyc pathway: δ-guaiene biosynthesis

2 reactions in ModelSEED biochemistry, ordered through shared intermediates.

1. rxn07464 | 2-trans,6-trans-farnesyl-diphosphate diphosphate-lyase (germacrene-A-forming) | Farnesyldiphosphate => PPi + (+)-Germacrene A | EC 4.2.3.23
2. rxn22224 | RXN-11909.c | (+)-Germacrene A <=> delta-Guaiene

Classes: Sesquiterpenoid Biosynthesis; Terpenoid Biosynthesis; Secondary Metabolite Biosynthesis